EC 4.2.1.90: L-rhamnonate dehydratase (BRENDA)
Reaction: L-Rhamnonate = 2-dehydro-3-deoxy-L-rhamnonate + H2O
Class: Lyases > Carbon-oxygen lyases > Hydro-lyases
Synonyms: dehydratase, L-rhamnonate, LRA3, Lra3p, LraC, More, PICST_50672, RhamD, YfaW
BRENDA pathways: degradation of hexoses
KEGG pathways: Fructose and mannose metabolism; Microbial metabolism in diverse environments
MetaCyc pathways: L-lyxonate degradation; L-rhamnose degradation II; L-rhamnose degradation III

Twerdochlib, A.L.; Pedrosa, F.O.; Funayama, S.; Rigo, L.U. L-Rhamnose metabolism in Pichia stipitis and Debaryomyces polymorphus (1994), Can. J. Microbiol., 40, 896-902.
Organisms: Scheffersomyces stipitis, Schwanniomyces polymorphus, Schwanniomyces polymorphus 1747, Scheffersomyces stipitis NRC 5568
Protein: NRC 5568, PR1 mutant [Scheffersomyces stipitis]
Natural substrates and products: L-rhamnonate -> 2-dehydro-3-deoxy-L-rhamnonate + H2O [Scheffersomyces stipitis, Schwanniomyces polymorphus, Scheffersomyces stipitis NRC 5568, Schwanniomyces polymorphus 1747]
Specific activity: 0.0083 µmol/min/mg [Scheffersomyces stipitis]; 0.0085 µmol/min/mg [Schwanniomyces polymorphus]
pH optimum: 7 (assay at) [Scheffersomyces stipitis, Schwanniomyces polymorphus]
Temperature optimum: 30 °C (assay at) [Scheffersomyces stipitis, Schwanniomyces polymorphus]
Storage: -20°C [Scheffersomyces stipitis, Schwanniomyces polymorphus]
Purification: NRC 5568, PR1 mutant, partial [Scheffersomyces stipitis, Schwanniomyces polymorphus]; strain 1747, partial [Scheffersomyces stipitis, Schwanniomyces polymorphus]

Rigo, L.U.; Marechal, L.R.; Vieira, M.M.; Veiga, L.A. Oxidative pathway for L-rhamnose degradation in Pullularia pullulans (1985), Can. J. Microbiol., 31, 817-822.
Organisms: Aureobasidium pullulans
Natural substrates and products: L-rhamnonate -> 2-dehydro-3-deoxy-L-rhamnonate + H2O (enzyme of an oxidative pathway in the degradation of L-rhamnose)
Substrates and products: L-rhamnonate -> 2-dehydro-3-deoxy-L-rhamnonate + H2O; L-arabonate, D-gluconate, L-fuconate or D-galactonate at 0.002 or 0.02 M are no substrates
Specific activity: 0.17 µmol/min/mg
pH optimum: 7 (assay at)
Temperature optimum: 30 °C (assay at)
Purification: partial

Watanabe, S.; Saimura, M.; Makino, K. Eukaryotic and bacterial gene clusters related to an alternative pathway of non-phosphorylated L-rhamnose metabolism (2008), J. Biol. Chem., 283, 20372-20382.
Organisms: Azotobacter vinelandii, Azotobacter vinelandii NBRC 102612, Debaryomyces hansenii, Debaryomyces hansenii NBRC0083, Scheffersomyces stipitis
Natural substrates and products: L-rhamnonate -> 2-dehydro-3-deoxy-L-rhamnonate + H2O (step in the alternative pathway for L-rhamnose metabolism, overview) [Azotobacter vinelandii, Debaryomyces hansenii, Scheffersomyces stipitis, Debaryomyces hansenii NBRC0083, Azotobacter vinelandii NBRC 102612]
Substrates and products: L-lyxonate -> 2-dehydro-3-deoxy-L-lyxonate + H2O [Azotobacter vinelandii, Azotobacter vinelandii NBRC 102612]; L-mannonate -> 2-dehydro-3-deoxy-L-mannonate + H2O [Azotobacter vinelandii, Azotobacter vinelandii NBRC 102612]; L-rhamnonate -> 2-dehydro-3-deoxy-L-rhamnonate + H2O [Debaryomyces hansenii, Scheffersomyces stipitis, Debaryomyces hansenii NBRC0083]; L-rhamnonate -> 2-dehydro-3-deoxy-L-rhamnonate + H2O (the catalytic mechanism is similar to those of the known acid-sugar dehydratases in this protein family) [Azotobacter vinelandii, Azotobacter vinelandii NBRC 102612]
Metals and ions: Mg2+ [Azotobacter vinelandii, Debaryomyces hansenii, Scheffersomyces stipitis]
KM: 0.115 mM for L-Rhamnonate (pH 7.0, 30°C) [Azotobacter vinelandii]; 1.37 mM for L-Rhamnonate (pH 7.0, 30°C) [Scheffersomyces stipitis]
kcat: 0.72 s-1 for L-Rhamnonate (pH 7.0, 30°C) [Azotobacter vinelandii]; 49.3 s-1 for L-Rhamnonate (pH 7.0, 30°C) [Scheffersomyces stipitis]
pH optimum: 7 (assay at) [Azotobacter vinelandii, Debaryomyces hansenii, Scheffersomyces stipitis]
Temperature optimum: 30 °C (assay at) [Azotobacter vinelandii, Debaryomyces hansenii, Scheffersomyces stipitis]
Names used: LRA3 [Azotobacter vinelandii, Debaryomyces hansenii, Scheffersomyces stipitis]

Rakus, J.F.; Fedorov, A.A.; Fedorov, E.V.; Glasner, M.E.; Hubbard, B.K.; Delli, J.D.; Babbitt, P.C.; Almo, S.C.; Gerlt, J.A. Evolution of enzymatic activities in the enolase superfamily: L-rhamnonate dehydratase (2008), Biochemistry, 47, 9944-9954.
Organisms: Escherichia coli K-12, Salmonella enterica subsp. enterica serovar Typhimurium
Protein: rhmD (P77215) (gene yfaW, strain MG1655) [Escherichia coli K-12]; rhmD (Q8ZNF9) [Salmonella enterica subsp. enterica serovar Typhimurium]
Reaction and mechanism: L-rhamnonate = 2-dehydro-3-deoxy-L-rhamnonate + H2O (reaction mechanism of the RhamD-catalyzed reaction, overview) [Escherichia coli K-12, Salmonella enterica subsp. enterica serovar Typhimurium]
Substrates and products: D-gulonate -> ? + H2O (low activity) [Escherichia coli K-12]; L-lyxonate -> ? + H2O [Escherichia coli K-12, Salmonella enterica subsp. enterica serovar Typhimurium]; L-mannonate -> ? + H2O [Escherichia coli K-12, Salmonella enterica subsp. enterica serovar Typhimurium]; L-rhamnonate -> 2-dehydro-3-deoxy-L-rhamnonate + H2O (i.e. 6-deoxy-L-mannonate) [Escherichia coli K-12, Salmonella enterica subsp. enterica serovar Typhimurium]; stereochemical course of the RhamD-catalyzed reaction, overview [Escherichia coli K-12]
Metals and ions: Mg2+ [Escherichia coli K-12, Salmonella enterica subsp. enterica serovar Typhimurium]
KM: 0.06 mM for L-mannonate (pH 7.9, 25°C, wild-type enzyme) [Salmonella enterica subsp. enterica serovar Typhimurium]; 0.15 mM for L-Rhamnonate (pH 7.9, 25°C, wild-type enzyme) [Escherichia coli K-12]; 0.15 mM for L-mannonate (pH 7.9, 25°C, wild-type enzyme) [Escherichia coli K-12]; 0.25 mM for L-Rhamnonate (pH 7.9, 25°C, wild-type enzyme) [Salmonella enterica subsp. enterica serovar Typhimurium]; 1.6 mM for L-lyxonate (pH 7.9, 25°C, wild-type enzyme) [Salmonella enterica subsp. enterica serovar Typhimurium]; 2 mM for L-lyxonate (pH 7.9, 25°C, wild-type enzyme) [Escherichia coli K-12]
kcat: 0.02 s-1 for D-gulonate (pH 7.9, 25°C, wild-type enzyme) [Escherichia coli K-12]; 0.05 s-1 for L-lyxonate (pH 7.9, 25°C, wild-type enzyme) [Salmonella enterica subsp. enterica serovar Typhimurium]; 0.1 s-1 for L-mannonate (pH 7.9, 25°C, wild-type enzyme) [Salmonella enterica subsp. enterica serovar Typhimurium]; 0.2 s-1 for L-mannonate (pH 7.9, 25°C, wild-type enzyme) [Escherichia coli K-12]; 2 s-1 for L-lyxonate (pH 7.9, 25°C, wild-type enzyme) [Escherichia coli K-12]; 3.2 s-1 for L-Rhamnonate (pH 7.9, 25°C, wild-type enzyme) [Escherichia coli K-12]; 3.9 s-1 for L-Rhamnonate (pH 7.9, 25°C, wild-type enzyme) [Salmonella enterica subsp. enterica serovar Typhimurium]
Variants: H281N (site-directed mutagenesis, the mutant shows highly reduced activity compared to the wild-type enzyme) [Escherichia coli K-12]; H282N (site-directed mutagenesis) [Escherichia coli K-12]; H329N (site-directed mutagenesis, the mutant shows highly reduced activity compared to the wild-type enzyme) [Escherichia coli K-12]; H33N (site-directed mutagenesis, inactive mutant) [Escherichia coli K-12]
Subunits: RhamD contains an N-terminal alpha+beta capping domain and a C-terminal (beta/alpha)7beta-barrel, i.e. a modified TIM-barrel, catalytic domain with the active site located at the interface between the two domains [Salmonella enterica subsp. enterica serovar Typhimurium]; octamer (RhamD contains an N-terminal alpha+beta capping domain and a C-terminal (beta/alpha)7beta-barrel, i.e. a modified TIM-barrel, catalytic domain with the active site located at the interface between the two domains) [Escherichia coli K-12]
Molecular weight: RhamD crystallizes as an octamer, in agreement with the oligomeric structure determined by gel filtration [Escherichia coli K-12]
pH optimum: 7.9 (assay at) [Escherichia coli K-12, Salmonella enterica subsp. enterica serovar Typhimurium]
Temperature optimum: 25 °C (assay at) [Escherichia coli K-12, Salmonella enterica subsp. enterica serovar Typhimurium]
Crystal structure: enzyme bound to Mg2+ and 3-deoxy-L-rhamnonate, hanging drop method at room temperature, the protein solution for the Mg2+-enzyme complex contains 9.7 mg/mL RhamD in 10 mM HEPES, pH 7.5, containing 150 mM NaCl, 10 mM L-methionine, 5 mM DTT, 10% glycerol, and 5 mM MgCl2, the precipitant solution contains 2.4 M sodium malonate, pH 7.0, and 5 mM MgCl2, for the tertiary complex the protein solution contains 42 mg/mL RhamD in 10 mM in HEPES, pH 7.5, 150 mm NaCl, 10 mM L-methionine, 5 mM DTT, 10% glycerol, 5 mM MgCl2, and 40 mM 3-deoxy-L-rhamnonate, the precipitant solution contains 60% Tacsimate, pH 7.0, and 5 mM MgCl2, 3-4 days, X-ray diffraction structure determination and analysis at 1.8-2.0 A resolution, RhamD crystallizes as an octamer [Salmonella enterica subsp. enterica serovar Typhimurium]; enzyme bound to Mg2+, the protein solution contains 42 mg/mL RhamD in 10 mM HEPES, pH 7.5, 150 mM NaCl, 10 mM L-methionine, and 10% glycerol, the precipitant solution contains 1.2 M ammonium sulfate, 100 mM Tris-HCl, pH 8.5, and 0.2 M lithium sulfate, 2 days, X-ray diffraction structure determination and analysis at 2.1 A resolution, RhamD crystallizes as an octamer [Escherichia coli K-12]
Cloning: gene yfaW, expression of the His6- or His10-tagged wild-type and mutant enzymes in Escherichia coli strain BL21(DE3) [Escherichia coli K-12]
Names used: the enzyme belongs to the enolase superfamily of enzymes [Escherichia coli K-12, Salmonella enterica subsp. enterica serovar Typhimurium]; RhamD [Escherichia coli K-12, Salmonella enterica subsp. enterica serovar Typhimurium]; YfaW [Escherichia coli K-12]

Watanabe, S.; Makino, K. Novel modified version of nonphosphorylated sugar metabolism-an alternative L-rhamnose pathway of Sphingomonas sp (2009), FEBS J., 276, 1554-1567.
Organisms: Sphingomonas sp.
Protein: rhmD (Q1NEI8)
Natural substrates and products: L-lyxonate -> ? + H2O (best substrate, 128% activity compared to L-rhamnonate); L-mannonate -> ? + H2O (89.2% activity compared to L-rhamnonate); L-rhamnonate -> 2-dehydro-3-deoxy-L-rhamnonate + H2O (a step in the rhamnose metabolic pathway, overview)
Substrates and products: L-rhamnonate -> 2-dehydro-3-deoxy-L-rhamnonate + H2O
KM: the kcat/Km value with L-rhamnonate is 26.2fold and 59.2fold higher than those with L-lyxonate and L-mannonate, respectively, mainly due to 13.6fold and 30.2fold higher Km values, respectively
Variants: introduction of genes LRA1-4 or LRA1-3, LRA5 and LAR6 compensats for the L-rhamnose-defective phenotype of an Escherichia coli mutant
Cloning: gene LRA3, functional expression in Escherichia coli
Names used: LRA3

Motter, F.A.; Kuivanen, J.; Keraenen, H.; Hilditch, S.; Penttilae, M.; Richard, P. Categorisation of sugar acid dehydratases in Aspergillus niger (2014), Fungal Genet. Biol., 64, 67-72.
Organisms: Aspergillus niger, Aspergillus niger ATCC 1015
Protein: gene lraC [Aspergillus niger, Aspergillus niger ATCC 1015]
Substrates and products: L-mannonate -> ? [Aspergillus niger, Aspergillus niger ATCC 1015]; L-rhamnonate -> 2-dehydro-3-deoxy-L-rhamnonate + H2O [Aspergillus niger, Aspergillus niger ATCC 1015]; the recombinant enzyme shows high activity with L-rhamnonate and L-mannonate [Aspergillus niger, Aspergillus niger ATCC 1015]
KM: Michaelis-Menten kinetics, overview [Aspergillus niger]; 2.99 mM for L-Rhamnonate (pH and temperature not specified in the publication) [Aspergillus niger]
Cloning: gene lraC, DNA and amino acid sequencedetermination and analysis, expression in Saccharomyces cerevisiae [Aspergillus niger]
Names used: LraC [Aspergillus niger]

Koivistoinen, O.M.; Arvas, M.; Headman, J.R.; Andberg, M.; Penttilae, M.; Jeffries, T.W.; Richard, P. Characterisation of the gene cluster for L-rhamnose catabolism in the yeast Scheffersomyces (Pichia) stipitis (2012), Gene, 492, 177-185.
Organisms: Scheffersomyces stipitis
Protein: PICST_50672 (A3LZU6) (i.e. Pichia stipitis, gene LRA3)
Natural substrates and products: L-rhamnonate -> 2-dehydro-3-deoxy-L-rhamnonate + H2O
KM: Michaelis-Menten kinetics, overview
Function: metabolism (the enzyme is involved in L-rhamnose catabolism. Eukaryotic L-rhamnose pathway, overview)
Cloning: the genes for L-rhamnose catabolism RHA1, LRA2, LRA3 and LRA4 but not LADH are clustered, genetic organization, phylogenetic analysis, overview. Functional expression of gene LRA3 in Saccharomyces cerevisiae with a strong constitutive promoter. C-terminally his-tagged protein shows no activity and the activity of the N-terminally tagged protein is reduced by about 95%, so the enzyme is expressed without tagand not purified
Names used: Lra3p

Khosravi, C.; Kun, R.S.; Visser, J.; Aguilar-Pontes, M.V.; de Vries, R.P.; Battaglia, E. In vivo functional analysis of L-rhamnose metabolic pathway in Aspergillus niger a tool to identify the potential inducer of RhaR (2017), BMC Microbiol., 17, 214-227 .
Organisms: Aspergillus niger, Aspergillus niger CBS 141257, Scheffersomyces stipitis, Scheffersomyces stipitis ATCC 58785 / CBS 6054 / NBRC 10063 / NRRL Y-11545
Protein: the CBS 141257 strain is obtained by transformation of strain N593.20 with uridine (pyrG) from Aspergillus oryzae [Aspergillus niger, Aspergillus niger CBS 141257]; PICST_50672 (A3LZU6) (i.e. Pichia stipitis) [Scheffersomyces stipitis, Scheffersomyces stipitis ATCC 58785 / CBS 6054 / NBRC 10063 / NRRL Y-11545]
Natural substrates and products: L-rhamnonate -> 2-dehydro-3-deoxy-L-rhamnonate + H2O [Aspergillus niger, Scheffersomyces stipitis, Scheffersomyces stipitis ATCC 58785 / CBS 6054 / NBRC 10063 / NRRL Y-11545, Aspergillus niger CBS 141257]
Function: malfunction (a double deletion of lraC and lraA in Aspergillus niger results in a strain that exhibits no L-rhamnose dehydrogenase activity and cannot consume or grow on L-rhamnose. Deletion of the clustered genes lraA, lraB or lraC causes a reduction in expression level of the other genes of the L-rhamnose pathway, rhtA is not expressed in the DELTAlraC and DELATrhaR mutants. Strongly reduced expression levels of lraA, lraB, rhaR, rglB, rgxA and rgaeA are observed in the DELTAlraC mutant upon the 2 h transfer to L-rhamnonate compared to the reference strain) [Aspergillus niger]; metabolism (L-rhamnonate dehydratase (LRA3) converts L-rhamnonate to 2-dehydro-3-deoxy-L-rhamnonate (L-KDR), catalyzing the third step of the non-phosphorylative pathway in Schefferomyces stipitis. The inducer of RhaR is beyond L-rhamnonate dehydratase (LraC) and is likely to be the 2-keto-3-L-deoxyrhamnonate) [Scheffersomyces stipitis]; metabolism (L-rhamnonate dehydratase (LraC) probably converts L-rhamnonate to 2-dehydro-3-deoxy-L-rhamnonate (L-KDR), catalyzing the third step of the non-phosphorylative pathway. The inducer of RhaR is beyond L-rhamnonate dehydratase (LraC) and is likely to be the 2-keto-3-L-deoxyrhamnonate) [Aspergillus niger]
Source tissue: mycelium [Aspergillus niger]
Variants: construction of a DELTAlraC knockout mutant from strain CBS 141257, gene deletion and transcriptomic analysis is performed to elucidate the function of LraC, protoplast-mediated transformations of Aspergillus niger. Deletion of genes lraA, lraB or lraC causes a reduction in expression level of the other genes of the L-rhamnose pathway. Strongly reduced expression levels of lraA, lraB, rhaR, rglB, rgxA and rgaeA are observed in the DELTAlraC mutant upon the 2 h transfer to L-rhamnonate compared to the reference strain. But none of the deletions of genes lraA, lraB or lraC results in accumulation of the inducer of the pathway regulator (RhaR) [Aspergillus niger]
Cloning: gene LRA3, genetic organization, L-rhamnose catabolism genes RHA1, LRA2, LRA3 and LRA4 are organized in a chromosomal gene cluster in Scheffersomyces stipitis. In Scheffersomyces stipitis, another transcription factor than TRC1 is found in the L-rhamnose cluster, FST14. This transcription factor is more up-regulated than TRC1 on L-rhamnose and it might be co-regulating the pectinolytic genes together with TRC1 [Scheffersomyces stipitis]; gene lraC, genetic organization, genes lraA, lraB and lraC, as well as the L-rhamnose regulator RhaR are organized in a cluster [Aspergillus niger]
Names used: LRA3 [Scheffersomyces stipitis]; LraC [Aspergillus niger]; PICST_50672 [Scheffersomyces stipitis]

Motter, F.A.; Kuivanen, J.; Keraenen, H.; Hilditch, S.; Penttilae, M.; Richard, P. Categorisation of sugar acid dehydratases in Aspergillus niger (2014), Fungal Genet. Biol., 64, 67-72 .
Organisms: Aspergillus niger, Aspergillus niger ATCC 1015 / CBS 113.46 / FGSC A1144 / LSHB Ac4 / NCTC 3858a / NRRL 328 / USDA 3528.7
Protein: G3XPU3 [Aspergillus niger, Aspergillus niger ATCC 1015 / CBS 113.46 / FGSC A1144 / LSHB Ac4 / NCTC 3858a / NRRL 328 / USDA 3528.7]
Natural substrates and products: L-rhamnonate -> 2-dehydro-3-deoxy-L-rhamnonate + H2O [Aspergillus niger, Aspergillus niger ATCC 1015 / CBS 113.46 / FGSC A1144 / LSHB Ac4 / NCTC 3858a / NRRL 328 / USDA 3528.7]
Substrates and products: L-mannonate -> 2-dehydro-3-deoxy-L-mannonate + H2O [Aspergillus niger, Aspergillus niger ATCC 1015 / CBS 113.46 / FGSC A1144 / LSHB Ac4 / NCTC 3858a / NRRL 328 / USDA 3528.7]; enzyme LraC shows activity with L-rhamnonate and L-mannonate. The production of 2-dehydro-3-deoxy sugar is measured with the thiobarbituric acid assay. Substrate specificity analysis, overview. No activity with L-galactonate, D-gulonate, D-gluconate, L-gulonate, D-arabonate, D-lyxonate, L-lyxonate, D-xylonate, mucic acid, L-fuconate, D-mannonate, D-riborate, L-arabonate, D-galactonate, D-galacturonate, and D-glucuronate [Aspergillus niger, Aspergillus niger ATCC 1015 / CBS 113.46 / FGSC A1144 / LSHB Ac4 / NCTC 3858a / NRRL 328 / USDA 3528.7]
KM: Michaelis-Menten kinetics [Aspergillus niger]; 3 mM for L-Rhamnonate (recombinant enzyme, pH 7.0, temperature not specified in the publication) [Aspergillus niger]
Function: metabolism (L-rhamnose is oxidised to L-rhamnonate which is then reacting with a dehydratase. The resulting 3,6-dideoxy-L-erythro-hexulosonic acid (2-dehydro-3-deoxy rhamnonate) is subsequently split by and aldolase to pyruvate and L-lactaldehyde) [Aspergillus niger]
pH optimum: 7 (assay at) [Aspergillus niger]
Cloning: gene lraC, DNA and amino acid sequence determination and analysis, recombinant expression in Saccharomyces cerevisiae [Aspergillus niger]
Names used: LraC [Aspergillus niger]